Source: MiMeDB, the Microbial Metabolites Database

## Reactions (main precursor => main product)
Oxygen => Water; enzyme: Methylcarbamoylase mom; found in 2 microbes; source RHEA
Guanosine triphosphate => diphosphate; enzyme: mRNA-capping enzyme subunit alpha; found in 9 microbes, among them Schizosaccharomyces pombe, Candida albicans, Saccharomyces cerevisiae, Debaryomyces hansenii, Yarrowia lipolytica, Kluyveromyces lactis, Candida glabrata, Eremothecium gossypii, Neurospora crassa; source RHEA
Guanosine triphosphate => GMP; source RHEA
PG(10:0(3-OH)/10:0(3-OH)) => (R)-3-Hydroxydecanoic acid; source RHEA
PG(12:0(3-OH)/10:0(3-OH)) => 3-Hydroxydodecanoic acid; source RHEA
PG(15:0cyclo/10:0(3-OH)) => 8‐(2‐Butylcyclopropyl)octanoic acid; source RHEA
PG(19:0cycv8c/10:0(3-OH)) => 10‐(2‐Hexylcyclopropyl)decanoic acid; source RHEA
PG(10:0(3-OH)/19:iso) => (R)-3-Hydroxydecanoic acid; source RHEA
PG(10:0(3-OH)/10:0) => (R)-3-Hydroxydecanoic acid; source RHEA
PG(12:0(3-OH)/10:0) => 3-Hydroxydodecanoic acid; source RHEA
PG(10:0(3-OH)/12:0(3-OH)) => (R)-3-Hydroxydecanoic acid; source RHEA
PG(12:0(3-OH)/12:0(3-OH)) => 3-Hydroxydodecanoic acid; source RHEA
PG(15:0cyclo/12:0(3-OH)) => 8‐(2‐Butylcyclopropyl)octanoic acid; source RHEA
PG(19:0cycv8c/12:0(3-OH)) => 10‐(2‐Hexylcyclopropyl)decanoic acid; source RHEA
PG(12:0(3-OH)/19:iso) => 3-Hydroxydodecanoic acid; source RHEA
PG(10:0(3-OH)/12:0) => (R)-3-Hydroxydecanoic acid; source RHEA
PG(12:0(3-OH)/12:0) => 3-Hydroxydodecanoic acid; source RHEA
PG(10:0(3-OH)/14:0(3-OH)) => (R)-3-Hydroxydecanoic acid; source RHEA
PG(12:0(3-OH)/14:0(3-OH)) => 3-Hydroxydodecanoic acid; source RHEA
PG(15:0cyclo/14:0(3-OH)) => 8‐(2‐Butylcyclopropyl)octanoic acid; source RHEA
PG(19:0cycv8c/14:0(3-OH)) => 10‐(2‐Hexylcyclopropyl)decanoic acid; source RHEA
PG(10:0(3-OH)/14:0) => (R)-3-Hydroxydecanoic acid; source RHEA
PG(12:0(3-OH)/14:0) => 3-Hydroxydodecanoic acid; source RHEA
PG(15:0cyclo/14:0) => 8‐(2‐Butylcyclopropyl)octanoic acid; source RHEA
PG(19:0cycv8c/14:0) => 10‐(2‐Hexylcyclopropyl)decanoic acid; source RHEA
PG(10:0(3-OH)/15:0) => (R)-3-Hydroxydecanoic acid; source RHEA
PG(10:0(3-OH)/15:0cyclo) => (R)-3-Hydroxydecanoic acid; source RHEA
PG(15:0cyclo/15:0cyclo) => 8‐(2‐Butylcyclopropyl)octanoic acid; source RHEA
PG(19:0cycv8c/15:0cyclo) => 10‐(2‐Hexylcyclopropyl)decanoic acid; source RHEA
PG(15:0cyclo/19:iso) => 8‐(2‐Butylcyclopropyl)octanoic acid; source RHEA
PG(15:0cycw5/16:0) => 8‐(2‐Butylcyclopropyl)octanoic acid; source RHEA
PG(15:0cycw5/16:1(9Z)) => 8‐(2‐Butylcyclopropyl)octanoic acid; source RHEA
PG(15:0cycw5/17:0cycw7) => 8‐(2‐Butylcyclopropyl)octanoic acid; source RHEA
PG(10:0(3-OH)/16:0) => (R)-3-Hydroxydecanoic acid; source RHEA
PG(22:5(7Z,10Z,13Z,16Z,19Z)/16:0) => Docosapentaenoic acid (22n-3); source RHEA
PG(19:0cycv8c/16:1(9Z)) => 10‐(2‐Hexylcyclopropyl)decanoic acid; source RHEA
PG(19:0cycv8c/17:0cycw7c) => 10‐(2‐Hexylcyclopropyl)decanoic acid; source RHEA
PG(15:0cyclo/18:1(9Z)) => 8‐(2‐Butylcyclopropyl)octanoic acid; source RHEA
PG(19:0cycv8c/18:1(9Z)) => 10‐(2‐Hexylcyclopropyl)decanoic acid; source RHEA
PG(18:2(9Z,12Z)/18:2(9Z,12Z)) => Linoleic acid; source RHEA
PG(15:0cyclo/19:0cycv8c) => 8‐(2‐Butylcyclopropyl)octanoic acid; source RHEA
PG(19:0cycv8c/19:0cycv8c) => 10‐(2‐Hexylcyclopropyl)decanoic acid; source RHEA
PG(19:0cycv8c/19:iso) => 10‐(2‐Hexylcyclopropyl)decanoic acid; source RHEA
PG(16:0/19:0cycw7) => 10‐(2‐Hexylcyclopropyl)decanoic acid; source RHEA
PG(22:1(9Z)/22:1(11Z)) => (9Z)‐Docos‐9‐enoic acid; source RHEA

Reaction type: not classified